Category: Benign Hereditary Chorea
Organism: Homo sapiens
Source: DisGeNet, disease

Members (3):
ADCY5, CACNA2D2, NKX2-1